Synthesis of bacteriochlorophylls a, g, and b from divinyl-protochlorophyllide a
Biosynthesis of the modified tetrapyrroles—the pigments of life. Donald A. Bryant, et al. J Biol Chem. 2020 May 15;295(20):6888-6925. PMC7242693, F11

Synthesis of bacteriochlorophylls a, g, and b from divinyl-protochlorophyllide a. There are two types of Chlide a oxidoreductases. The type found in R. sphaeroides and most other anoxygenic phototrophs converts Chlide a into 3-vinyl BChlide a. However, organisms such as Heliobacterium modesticaldum (Hm) that produce BChl gF or Blastochloris viridis that produce BChl b have an enzyme that converts 3,8-divinyl Chlide into BChlide g, which has an ethylidene side chain at the C8 position. BChl a and b are usually esterified with phytol by the BChl synthases (BchG) that occur in those organisms. However, BChl g is esterified with farnesol by the Bchl g synthases that occur in heliobacteria. Note that divinyl PChlide is also the precursor for the synthesis of the family of pigments known as Chl c. For additional details, see section “Extension of the pathway beyond Chlide a/Chl a.” The shaded boxes surrounding the names of some compounds coordinate with other pathway figures and the summary in .

Possible Homo sapiens genes, matched automatically to the figure's text: LYST, COCH
